Organism: Cereibacter sphaeroides (strain ATCC 17023 / DSM 158 / JCM 6121 / CCUG 31486 / LMG 2827 / NBRC 12203 / NCIMB 8253 / ATH 2.4.1.) (Rhodobacter sphaeroides)

Member: Glycerol-3-phosphate dehydrogenase [NAD(P)+], gene gpsA (RHOS4_00850), UniProt Q3J6D1, EC 1.1.1.94
  dihydroxyacetone phosphate + NADH + H(+) => sn-glycerol 3-phosphate + NAD(+) [RHEA:11092]
  dihydroxyacetone phosphate + NADPH + H(+) => sn-glycerol 3-phosphate + NADP(+) [RHEA:11096]
  Location: Cytoplasm
  Evidence for the pathway: by sequence model

Pathway: glycerophospholipid metabolism (membrane lipid metabolism) in Cereibacter sphaeroides (strain ATCC 17023 / DSM 158 / JCM 6121 / CCUG 31486 / LMG 2827 / NBRC 12203 / NCIMB 8253 / ATH 2.4.1.) (Rhodobacter sphaeroides).
